Polypeptide chain elongation in Brucella melitensis biotype 1 (strain ATCC 23456 / CCUG 17765 / NCTC 10094 / 16M)

Class: Protein biosynthesis

Member: Elongation factor P, gene efp (BMEI0327), UniProt Q8YIW2
  Location: Cytoplasm
  Function: Involved in peptide bond synthesis. Stimulates efficient translation and peptide-bond synthesis on native or reconstituted 70S ribosomes in vitro. Probably functions indirectly by altering the affinity of the ribosome for aminoacyl-tRNA, thus increasing their reactivity as acceptors for peptidyl transferase.
  Evidence for the pathway: by sequence model
